RHEA:42716: tRNA 2-selenouridine synthase

Enzyme classification: EC 2.9.1.3, tRNA 2-selenouridine synthase
Equation: 5-methylaminomethyl-2-thiouridine(34) in tRNA + selenophosphate + (2E)-geranyl diphosphate + H2O + H(+) = 5-methylaminomethyl-2-selenouridine(34) in tRNA + (2E)-thiogeraniol + phosphate + diphosphate
Left side:
- 5-methylaminomethyl-2-thiouridine(34) in tRNA: GENERIC:10195; reactive part 5-methylaminomethyl-2-thiouridine 5'-phosphate residue (CHEBI:74455, position 34)
- selenophosphate: CHEBI:16144; formula O3PSe, charge -3; SMILES [O-]P([O-])([O-])=[Se]
- (2E)-geranyl diphosphate [geranyl diphosphate(3−)]: CHEBI:58057; formula C10H17O7P2, charge -3; SMILES CC(C)=CCC/C(C)=C/COP(=O)([O-])OP(=O)([O-])[O-]
- H2O [water]: CHEBI:15377; formula H2O, charge 0; SMILES O
- H(+) [hydron]: CHEBI:15378; formula H, charge 1; SMILES [H+]
Right side:
- 5-methylaminomethyl-2-selenouridine(34) in tRNA: GENERIC:10196; reactive part 5-methylaminomethyl-2-selenouridine 5'-monophosphate residue (CHEBI:82743, position 34)
- (2E)-thiogeraniol [thiogeraniol]: CHEBI:143703; formula C10H18S, charge 0; SMILES CC(C)=CCC/C(C)=C/CS
- phosphate [hydrogenphosphate]: CHEBI:43474; formula HO4P, charge -2; SMILES O=P([O-])([O-])O
- diphosphate [diphosphate(3−)]: CHEBI:33019; formula HO7P2, charge -3; SMILES O=P([O-])([O-])OP(=O)([O-])O
Reaction SMILES (left to right): *O[C@H]1[C@@H](O)[C@H](N2C=C(C[NH2+]C)C(=O)NC2=S)O[C@@H]1COP(*)(=O)[O-].[O-]P([O-])([O-])=[Se].CC(C)=CCC/C(C)=C/COP(=O)([O-])OP(=O)([O-])[O-].[H]O[H].[H+]>>*O[C@H]1[C@@H](O)[C@H](N2C=C(C[NH2+]C)C(=O)NC2=[Se])O[C@@H]1COP(*)(=O)[O-].CC(C)=CCC/C(C)=C/CS.O=P([O-])([O-])O.O=P([O-])([O-])OP(=O)([O-])O
Status: approved, chemically balanced.
Gene Ontology function: GO:0043828 tRNA 2-selenouridine synthase activity
Cross-references: EcoCyc RXN0-2281; MetaCyc RXN0-2281; KEGG R12580
Comment: Multi-step reaction: RHEA:14085 + RHEA:60172 + RHEA:60176

Enzymes curated in Swiss-Prot (102 proteins, 102 organisms):
- Escherichia coli (strain K12): selU, tRNA 2-selenouridine synthase (P33667; physiological direction left-to-right; experimental; PMID:24971911, PMID:29862510)
- Aeromonas hydrophila subsp. hydrophila (strain ATCC 7966 / DSM 30187 / BCRC 13018 / CCUG 14551 / JCM 1027 / KCTC 2358 / NCIMB 9240 / NCTC 8049): selU, tRNA 2-selenouridine synthase (A0KKE6; physiological direction left-to-right; by sequence model)
- Aeromonas salmonicida (strain A449): selU, tRNA 2-selenouridine synthase (A4SMM2; physiological direction left-to-right; by sequence model)
- Alcanivorax borkumensis (strain ATCC 700651 / DSM 11573 / NCIMB 13689 / SK2): selU, tRNA 2-selenouridine synthase (Q0VNT0; physiological direction left-to-right; by sequence model)
- Azotobacter vinelandii (strain DJ / ATCC BAA-1303): selU, tRNA 2-selenouridine synthase (C1DNN5; physiological direction left-to-right; by sequence model)
- Bdellovibrio bacteriovorus (strain ATCC 15356 / DSM 50701 / NCIMB 9529 / HD100): selU, tRNA 2-selenouridine synthase (Q6MK43; physiological direction left-to-right; by sequence model)
- Bordetella bronchiseptica (strain ATCC BAA-588 / NCTC 13252 / RB50) (Alcaligenes bronchisepticus): selU, tRNA 2-selenouridine synthase (Q7WE96; physiological direction left-to-right; by sequence model)
- Bordetella petrii (strain ATCC BAA-461 / DSM 12804 / CCUG 43448 / CIP 107267 / Se-1111R): selU, tRNA 2-selenouridine synthase (A9I3Z9; physiological direction left-to-right; by sequence model)
- Chromohalobacter israelensis (strain ATCC BAA-138 / DSM 3043 / CIP 106854 / NCIMB 13768 / 1H11) (Chromohalobacter salexigens): selU, tRNA 2-selenouridine synthase (Q1R084; physiological direction left-to-right; by sequence model)
- Colwellia psychrerythraea (strain 34H / ATCC BAA-681) (Vibrio psychroerythus): selU, tRNA 2-selenouridine synthase (Q488J6; physiological direction left-to-right; by sequence model)
- Cronobacter sakazakii (strain ATCC BAA-894) (Enterobacter sakazakii): selU, tRNA 2-selenouridine synthase (A7MJZ3; physiological direction left-to-right; by sequence model)
- Cupriavidus necator (strain ATCC 17699 / DSM 428 / KCTC 22496 / NCIMB 10442 / H16 / Stanier 337) (Ralstonia eutropha): selU, tRNA 2-selenouridine synthase (Q0KEU1; physiological direction left-to-right; by sequence model)
- Cupriavidus pinatubonensis (strain JMP 134 / LMG 1197) (Cupriavidus necator (strain JMP 134)): selU, tRNA 2-selenouridine synthase (Q476K0; physiological direction left-to-right; by sequence model)
- Cupriavidus taiwanensis (strain DSM 17343 / BCRC 17206 / CCUG 44338 / CIP 107171 / LMG 19424 / R1) (Ralstonia taiwanensis (strain LMG 19424)): selU, tRNA 2-selenouridine synthase (B2AGP0; physiological direction left-to-right; by sequence model)
- Ectopseudomonas mendocina (strain ymp) (Pseudomonas mendocina): selU, tRNA 2-selenouridine synthase (A4XV44; physiological direction left-to-right; by sequence model)
- Escherichia coli (strain 55989 / EAEC): selU, tRNA 2-selenouridine synthase (B7L7D0; physiological direction left-to-right; by sequence model)
- Escherichia coli (strain ATCC 8739 / DSM 1576 / NBRC 3972 / NCIMB 8545 / WDCM 00012 / Crooks): selU, tRNA 2-selenouridine synthase (B1IZ97; physiological direction left-to-right; by sequence model)
- Escherichia coli (strain K12 / DH10B): selU, tRNA 2-selenouridine synthase (B1XFT8; physiological direction left-to-right; by sequence model)
- Escherichia coli (strain K12 / MC4100 / BW2952): selU, tRNA 2-selenouridine synthase (C4ZUV3; physiological direction left-to-right; by sequence model)
- Escherichia coli (strain SE11): selU, tRNA 2-selenouridine synthase (B6I0F4; physiological direction left-to-right; by sequence model)
- Escherichia coli (strain SMS-3-5 / SECEC): selU, tRNA 2-selenouridine synthase (B1LKC2; physiological direction left-to-right; by sequence model)
- Escherichia coli (strain UTI89 / UPEC): selU, tRNA 2-selenouridine synthase (Q1RF31; physiological direction left-to-right; by sequence model)
- Escherichia coli O127:H6 (strain E2348/69 / EPEC): selU, tRNA 2-selenouridine synthase (B7UKI1; physiological direction left-to-right; by sequence model)
- Escherichia coli O139:H28 (strain E24377A / ETEC): selU, tRNA 2-selenouridine synthase (A7ZIR0; physiological direction left-to-right; by sequence model)
- Escherichia coli O157:H7: selU, tRNA 2-selenouridine synthase (Q8XCZ2; physiological direction left-to-right; by sequence model)
- Escherichia coli O157:H7 (strain EC4115 / EHEC): selU, tRNA 2-selenouridine synthase (B5YPM0; physiological direction left-to-right; by sequence model)
- Escherichia coli O17:K52:H18 (strain UMN026 / ExPEC): selU, tRNA 2-selenouridine synthase (B7N958; physiological direction left-to-right; by sequence model)
- Escherichia coli O1:K1 / APEC: selU, tRNA 2-selenouridine synthase (A1A8G9; physiological direction left-to-right; by sequence model)
- Escherichia coli O45:K1 (strain S88 / ExPEC): selU, tRNA 2-selenouridine synthase (B7ME26; physiological direction left-to-right; by sequence model)
- Escherichia coli O6:H1 (strain CFT073 / ATCC 700928 / UPEC): selU, tRNA 2-selenouridine synthase (Q8FK67; physiological direction left-to-right; by sequence model)
- Escherichia coli O6:K15:H31 (strain 536 / UPEC): selU, tRNA 2-selenouridine synthase (Q0TKD8; physiological direction left-to-right; by sequence model)
- Escherichia coli O8 (strain IAI1): selU, tRNA 2-selenouridine synthase (B7M4K7; physiological direction left-to-right; by sequence model)
- Escherichia coli O81 (strain ED1a): selU, tRNA 2-selenouridine synthase (B7MQL5; physiological direction left-to-right; by sequence model)
- Escherichia coli O9:H4 (strain HS): selU, tRNA 2-selenouridine synthase (A7ZXF7; physiological direction left-to-right; by sequence model)
- Escherichia fergusonii (strain ATCC 35469 / DSM 13698 / CCUG 18766 / IAM 14443 / JCM 21226 / LMG 7866 / NBRC 102419 / NCTC 12128 / CDC 0568-73): selU, tRNA 2-selenouridine synthase (B7LJH5; physiological direction left-to-right; by sequence model)
- Hahella chejuensis (strain KCTC 2396): selU, tRNA 2-selenouridine synthase (Q2SQB9; physiological direction left-to-right; by sequence model)
- Hydrogenovibrio crunogenus (strain DSM 25203 / XCL-2) (Thiomicrospira crunogena): selU, tRNA 2-selenouridine synthase (Q31GV5; physiological direction left-to-right; by sequence model)
- Marinobacter nauticus (strain ATCC 700491 / DSM 11845 / VT8) (Marinobacter aquaeolei): selU, tRNA 2-selenouridine synthase (A1U6R9; physiological direction left-to-right; by sequence model)
- Nitrosomonas europaea (strain ATCC 19718 / CIP 103999 / KCTC 2705 / NBRC 14298): selU, tRNA 2-selenouridine synthase (Q82WE9; physiological direction left-to-right; by sequence model)
- Nitrosomonas eutropha (strain DSM 101675 / C91 / Nm57): selU, tRNA 2-selenouridine synthase (Q0AFI5; physiological direction left-to-right; by sequence model)
- Photobacterium profundum (strain SS9): selU, tRNA 2-selenouridine synthase (Q6LP06; physiological direction left-to-right; by sequence model)
- Proteus mirabilis (strain HI4320): selU, tRNA 2-selenouridine synthase (B4F2U3; physiological direction left-to-right; by sequence model)
- Pseudomonas aeruginosa (strain ATCC 15692 / DSM 22644 / CIP 104116 / JCM 14847 / LMG 12228 / 1C / PRS 101 / PAO1): selU, tRNA 2-selenouridine synthase (Q9I382; physiological direction left-to-right; by sequence model)
- Pseudomonas aeruginosa (strain LESB58): selU, tRNA 2-selenouridine synthase (B7UV78; physiological direction left-to-right; by sequence model)
- Pseudomonas aeruginosa (strain UCBPP-PA14): selU, tRNA 2-selenouridine synthase (Q02KC8; physiological direction left-to-right; by sequence model)
- Pseudomonas entomophila (strain DSM 28517 / CCUG 61470 / CECT 7985 / L48): selU, tRNA 2-selenouridine synthase (Q1IEL0; physiological direction left-to-right; by sequence model)
- Pseudomonas fluorescens (strain ATCC BAA-477 / NRRL B-23932 / Pf-5): selU, tRNA 2-selenouridine synthase (Q4KEE7; physiological direction left-to-right; by sequence model)
- Pseudomonas fluorescens (strain Pf0-1): selU, tRNA 2-selenouridine synthase (Q3K9R2; physiological direction left-to-right; by sequence model)
- Pseudomonas paraeruginosa (strain DSM 24068 / PA7) (Pseudomonas aeruginosa (strain PA7)): selU, tRNA 2-selenouridine synthase (A6V7E9; physiological direction left-to-right; by sequence model)
- Pseudomonas putida (strain ATCC 47054 / DSM 6125 / CFBP 8728 / NCIMB 11950 / KT2440): selU, tRNA 2-selenouridine synthase (Q88PM7; physiological direction left-to-right; by sequence model)
- Pseudomonas putida (strain ATCC 700007 / DSM 6899 / JCM 31910 / BCRC 17059 / LMG 24140 / F1): selU, tRNA 2-selenouridine synthase (A5VYQ1; physiological direction left-to-right; by sequence model)
- Pseudomonas putida (strain GB-1): selU, tRNA 2-selenouridine synthase (B0KPF4; physiological direction left-to-right; by sequence model)
- Pseudomonas putida (strain W619): selU, tRNA 2-selenouridine synthase (B1JDU1; physiological direction left-to-right; by sequence model)
- Pseudomonas savastanoi pv. phaseolicola (strain 1448A / Race 6) (Pseudomonas syringae pv. phaseolicola (strain 1448A / Race 6)): selU, tRNA 2-selenouridine synthase (Q48NL9; physiological direction left-to-right; by sequence model)
- Pseudomonas syringae pv. syringae (strain B728a): selU, tRNA 2-selenouridine synthase (Q4ZYK5; physiological direction left-to-right; by sequence model)
- Pseudomonas syringae pv. tomato (strain ATCC BAA-871 / DC3000): selU, tRNA 2-selenouridine synthase (Q889F6; physiological direction left-to-right; by sequence model)
- Psychromonas ingrahamii (strain DSM 17664 / CCUG 51855 / 37): selU, tRNA 2-selenouridine synthase (A1SRN6; physiological direction left-to-right; by sequence model)
- Salmonella agona (strain SL483): selU, tRNA 2-selenouridine synthase (B5EYB4; physiological direction left-to-right; by sequence model)
- Salmonella arizonae (strain ATCC BAA-731 / CDC346-86 / RSK2980): selU, tRNA 2-selenouridine synthase (A9MLB3; physiological direction left-to-right; by sequence model)
- Salmonella choleraesuis (strain SC-B67): selU, tRNA 2-selenouridine synthase (Q57S51; physiological direction left-to-right; by sequence model)
- Salmonella dublin (strain CT_02021853): selU, tRNA 2-selenouridine synthase (B5FLM4; physiological direction left-to-right; by sequence model)
- Salmonella enteritidis: selU, tRNA 2-selenouridine synthase (Q9S4Y8; physiological direction left-to-right; by sequence model)
- Salmonella enteritidis PT4 (strain P125109): selU, tRNA 2-selenouridine synthase (B5QUA2; physiological direction left-to-right; by sequence model)
- Salmonella gallinarum (strain 287/91 / NCTC 13346): selU, tRNA 2-selenouridine synthase (B5R637; physiological direction left-to-right; by sequence model)
- Salmonella heidelberg (strain SL476): selU, tRNA 2-selenouridine synthase (B4T9K6; physiological direction left-to-right; by sequence model)
- Salmonella newport (strain SL254): selU, tRNA 2-selenouridine synthase (B4SXL9; physiological direction left-to-right; by sequence model)
- Salmonella paratyphi A (strain AKU_12601): selU, tRNA 2-selenouridine synthase (B5BD19; physiological direction left-to-right; by sequence model)
- Salmonella paratyphi A (strain ATCC 9150 / SARB42): selU, tRNA 2-selenouridine synthase (Q5PCH1; physiological direction left-to-right; by sequence model)
- Salmonella paratyphi B (strain ATCC BAA-1250 / SPB7): selU, tRNA 2-selenouridine synthase (A9MW55; physiological direction left-to-right; by sequence model)
- Salmonella paratyphi C (strain RKS4594): selU, tRNA 2-selenouridine synthase (C0PVG5; physiological direction left-to-right; by sequence model)
- Salmonella schwarzengrund (strain CVM19633): selU, tRNA 2-selenouridine synthase (B4TMJ2; physiological direction left-to-right; by sequence model)
- Salmonella typhi: selU, tRNA 2-selenouridine synthase (Q8Z8R4; physiological direction left-to-right; by sequence model)
- Salmonella typhimurium (strain LT2 / SGSC1412 / ATCC 700720): selU, tRNA 2-selenouridine synthase (Q8ZR88; physiological direction left-to-right; curator inference; PMID:27073879)
- Serratia proteamaculans (strain 568): selU, tRNA 2-selenouridine synthase (A8GFD0; physiological direction left-to-right; by sequence model)
- Shewanella amazonensis (strain ATCC BAA-1098 / SB2B): selU, tRNA 2-selenouridine synthase (A1S1Z4; physiological direction left-to-right; by sequence model)
- Shewanella baltica (strain OS155 / ATCC BAA-1091): selU, tRNA 2-selenouridine synthase (A3DA85; physiological direction left-to-right; by sequence model)
- Shewanella baltica (strain OS185): selU, tRNA 2-selenouridine synthase (A6WHQ4; physiological direction left-to-right; by sequence model)
- Shewanella baltica (strain OS195): selU, tRNA 2-selenouridine synthase (A9KW78; physiological direction left-to-right; by sequence model)
- Shewanella baltica (strain OS223): selU, tRNA 2-selenouridine synthase (B8EBN0; physiological direction left-to-right; by sequence model)
- Shewanella denitrificans (strain OS217 / ATCC BAA-1090 / DSM 15013): selU, tRNA 2-selenouridine synthase (Q12SQ2; physiological direction left-to-right; by sequence model)
- Shewanella frigidimarina (strain NCIMB 400): selU, tRNA 2-selenouridine synthase (Q089T3; physiological direction left-to-right; by sequence model)
- Shewanella halifaxensis (strain HAW-EB4): selU, tRNA 2-selenouridine synthase (B0TMW0; physiological direction left-to-right; by sequence model)
- Shewanella loihica (strain ATCC BAA-1088 / PV-4): selU, tRNA 2-selenouridine synthase (A3Q958; physiological direction left-to-right; by sequence model)
- Shewanella oneidensis (strain ATCC 700550 / JCM 31522 / CIP 106686 / LMG 19005 / NCIMB 14063 / MR-1): selU, tRNA 2-selenouridine synthase (Q8EKA0; physiological direction left-to-right; by sequence model)
- Shewanella pealeana (strain ATCC 700345 / ANG-SQ1): selU, tRNA 2-selenouridine synthase (A8GYV2; physiological direction left-to-right; by sequence model)
- Shewanella piezotolerans (strain WP3 / JCM 13877): selU, tRNA 2-selenouridine synthase (B8CH52; physiological direction left-to-right; by sequence model)
- Shewanella putrefaciens (strain CN-32 / ATCC BAA-453): selU, tRNA 2-selenouridine synthase (A4YBC0; physiological direction left-to-right; by sequence model)
- Shewanella sediminis (strain HAW-EB3): selU, tRNA 2-selenouridine synthase (A8G1H1; physiological direction left-to-right; by sequence model)
- Shewanella sp. (strain ANA-3): selU, tRNA 2-selenouridine synthase (A0KRK0; physiological direction left-to-right; by sequence model)
- Shewanella sp. (strain MR-4): selU, tRNA 2-selenouridine synthase (Q0HNW2; physiological direction left-to-right; by sequence model)
- Shewanella sp. (strain MR-7): selU, tRNA 2-selenouridine synthase (Q0I0D0; physiological direction left-to-right; by sequence model)
- Shewanella sp. (strain W3-18-1): selU, tRNA 2-selenouridine synthase (A1RP95; physiological direction left-to-right; by sequence model)
- Shewanella woodyi (strain ATCC 51908 / MS32): selU, tRNA 2-selenouridine synthase (B1KN07; physiological direction left-to-right; by sequence model)
- Shigella boydii serotype 18 (strain CDC 3083-94 / BS512): selU, tRNA 2-selenouridine synthase (B2TTA2; physiological direction left-to-right; by sequence model)
- Shigella boydii serotype 4 (strain Sb227): selU, tRNA 2-selenouridine synthase (Q324Z4; physiological direction left-to-right; by sequence model)
- Shigella dysenteriae serotype 1 (strain Sd197): selU, tRNA 2-selenouridine synthase (Q32J96; physiological direction left-to-right; by sequence model)
- Shigella flexneri: selU, tRNA 2-selenouridine synthase (Q83SD5; physiological direction left-to-right; by sequence model)
- Shigella flexneri serotype 5b (strain 8401): selU, tRNA 2-selenouridine synthase (Q0T790; physiological direction left-to-right; by sequence model)
- Shigella sonnei (strain Ss046): selU, tRNA 2-selenouridine synthase (Q3Z4Q0; physiological direction left-to-right; by sequence model)
- Sulfurimonas denitrificans (strain ATCC 33889 / DSM 1251) (Thiomicrospira denitrificans (strain ATCC 33889 / DSM 1251)): selU, tRNA 2-selenouridine synthase (Q30RE2; physiological direction left-to-right; by sequence model)
- Sulfurovum sp. (strain NBC37-1): selU, tRNA 2-selenouridine synthase (A6QBB6; physiological direction left-to-right; by sequence model)
- Verminephrobacter eiseniae (strain EF01-2): selU, tRNA 2-selenouridine synthase (A1WIC3; physiological direction left-to-right; by sequence model)

Literature: PMID:14594807, PMID:24971911, PMID:27073879, PMID:29862510, PMID:7520175
